Reaction: L-lysine + L-aspartate + L-arginine = Arginyl-Lysyl-Aspartate + 2 H2O
Mass and charge balanced.
Compounds:
- L-lysine (MNXM1364268; chebi:32551), C6H15N2O2, charge 1, SMILES [NH3+]CCCC[C@H]([NH3+])C(=O)[O-]
- L-aspartate (MNXM1364497; chebi:29991), C4H6NO4, charge -1, SMILES [NH3+][C@@H](CC(=O)[O-])C(=O)[O-]
- L-arginine (MNXM739527; chebi:32682), C6H15N4O2, charge 1, SMILES NC(=[NH2+])NCCC[C@H]([NH3+])C(=O)[O-]
- Arginyl-Lysyl-Aspartate (MNXM744630; biggM:arglysasp), C16H32N7O6, charge 1, SMILES NC(=[NH2+])NCCC[C@@H](N)C(=O)N[C@@H](CCCC[NH3+])C(=O)N[C@H](CC(=O)[O-])C(=O)O
- H2O (WATER; mnx:WATER), H2O, charge 0, SMILES [H]O[H]

The same reaction in each source database:
- BiGG: L-Arginine + L-Aspartate + L-Lysine = 2 H2O H2O + Arginyl-Lysyl-Aspartate

Names: Metabolism (Formation/Degradation) of ArgLysAsp

Source identifiers: BiGG ARGLYSASPr
MetaNetX MNXR154732
